MNXR151322: reaction in the MetaNetX namespace

Reaction: acetyl-CoA (MNXM1104266) + 4 malonyl-CoA (MNXM1106093) + NADPH (MNXM738702) = 4 CO2 (MNXM13) + 6-hydroxymellein (MNXM3879) + NADP(+) (MNXM5) + 5 CoA (MNXM727276)
Not balanced or not checked.
Compounds:
- acetyl-CoA (MNXM1104266; chebi:57288), C23H34N7O17P3S, charge -4, SMILES CC(=O)SCCNC(=O)CCNC(=O)[C@H](O)C(C)(C)COP(=O)([O-])OP(=O)([O-])OC[C@H]1O[C@@H](N2C=NC3=C2N=CN=C3N)[C@H](O)[C@@H]1OP(=O)([O-])[O-]
- malonyl-CoA (MNXM1106093; chebi:57384), C24H33N7O19P3S, charge -5, SMILES CC(C)(COP(=O)([O-])OP(=O)([O-])OC[C@H]1O[C@@H](N2C=NC3=C2N=CN=C3N)[C@H](O)[C@@H]1OP(=O)([O-])[O-])[C@@H](O)C(=O)NCCC(=O)NCCSC(=O)CC(=O)[O-]
- NADPH (MNXM738702; chebi:57783), C21H26N7O17P3, charge -4, SMILES NC(=O)C1=CN([C@@H]2O[C@H](COP(=O)([O-])OP(=O)([O-])OC[C@H]3O[C@@H](N4C=NC5=C4N=CN=C5N)[C@H](OP(=O)([O-])[O-])[C@@H]3O)[C@@H](O)[C@H]2O)C=CC1
- CO2 (MNXM13; chebi:16526), CO2, charge 0, SMILES O=C=O
- 6-hydroxymellein (MNXM3879; chebi:16368), C10H10O4, charge 0, SMILES C[C@@H]1CC2=CC(O)=CC(O)=C2C(=O)O1
- NADP(+) (MNXM5; chebi:58349), C21H25N7O17P3, charge -3, SMILES NC(=O)C1=CC=C[N+]([C@@H]2O[C@H](COP(=O)([O-])OP(=O)([O-])OC[C@H]3O[C@@H](N4C=NC5=C4N=CN=C5N)[C@H](OP(=O)([O-])[O-])[C@@H]3O)[C@@H](O)[C@H]2O)=C1
- CoA (MNXM727276; chebi:57287), C21H32N7O16P3S, charge -4, SMILES CC(C)(COP(=O)([O-])OP(=O)([O-])OC[C@H]1O[C@@H](N2C=NC3=C2N=CN=C3N)[C@H](O)[C@@H]1OP(=O)([O-])[O-])[C@@H](O)C(=O)NCCC(=O)NCCS
EC numbers: 6

The same reaction in each source database:
- SABIO-RK 12374: NADPH + Acetyl-CoA + 4 Malonyl-CoA = NADP+ + 5 Coenzyme A + 4 CO2 + 6-Hydroxymellein
